RNU7-172P (Homo sapiens): relations recorded in Comparative Toxicogenomics Database

RNU7-172P is affected by Glyphosate [PMID 28711546].